# 12-Demethyl-11,12-dehydropaspaline <=> Terpendole B
KEGG reaction R10570

Equation
12-Demethyl-11,12-dehydropaspaline <=> Terpendole B

Compounds
* Terpendole B (C20528, C27H35NO3)
* 12-Demethyl-11,12-dehydropaspaline (C20534, C27H35NO2)

Substrate-product pairs
* Terpendole B / 12-Demethyl-11,12-dehydropaspaline (RC03247)

Pathways
* Indole diterpene alkaloid biosynthesis (map00403)
